Complex: GRIA2-GRIP1-PICK1 complex
Species: Homo sapiens
Database: CORUM
Description: Complex analysed both in vitro and in vivo. This triple complex may function in the presentation of PKC-PICK1 complexes to the ABP/GRIP-GluR2 complex.
Synonyms: PICK1-GRIP1-GLUR2 complex
Functions: plasma membrane; protein targeting; intracellular protein transport; endocytosis; protein transport
Cell line: HEK293 cells
Purification: pull down
Reference: PMID 16055064

Subunits (3):
- GRIA2 (glutamate ionotropic receptor AMPA type subunit 2): Glutamate receptor 2
- GRIP1 (glutamate receptor interacting protein 1): Glutamate receptor-interacting protein 1
- PICK1 (protein interacting with PRKCA 1): PRKCA-binding protein
